Reaction: a debranched alpha-limit dextrin = an alpha-limit dextrin
Not balanced or not checked.
Compounds:
- a debranched alpha-limit dextrin (MNXM7206; metacycM:CPD0-1027), C60H100O51*2, charge 0, SMILES [*]OC1O[C@H](CO)[C@@H](O[C@H]2O[C@H](CO)[C@@H](O[C@H]3O[C@H](CO)[C@@H](O[C@H]4O[C@H](CO)[C@@H](O[C@H]5O[C@H](CO)[C@@H](O[C@H]6O[C@H](CO)[C@@H](O[C@H]7O[C@H](CO)[C@@H](O[C@H]8O[C@H](CO)[C@@H](O[C@H]9O[C@H](CO)[C@@H](O[C@H]%10O[C@H](CO)[C@@H](O[*])[C@H](O)[C@H]%10O)[C@H](O)[C@H]9O)[C@H](O)[C@H]8O)[C@H](O)[C@H]7O)[C@H](O)[C@H]6O)[C@H](O)[C@H]5O)[C@H](O)[C@H]4O)[C@H](O)[C@H]3O)[C@H](O)[C@H]2O)[C@H](O)[C@H]1O
- an alpha-limit dextrin (MNXM8465; metacycM:CPD0-971), C156H262O131, charge 0, SMILES OC[C@H]1O[C@H](O[C@H]2[C@H](O)[C@@H](O)[C@@H](O[C@H]3[C@H](O)[C@@H](O)[C@@H](O[C@H]4[C@H](O)[C@@H](O)[C@@H](OC[C@H]5O[C@H](O[C@H]6[C@H](O)[C@@H](O)[C@@H](O[C@H]7[C@H](O)[C@@H](O)[C@@H](O[C@H]8[C@H](O)[C@@H](O)[C@@H](OC[C@H]9O[C@H](O[C@H]%10[C@H](O)[C@@H](O)[C@@H](O[C@H]%11[C@H](O)[C@@H](O)[C@@H](O[C@H]%12[C@H](O)[C@@H](O)[C@@H](O[C@H]%13[C@H](O)[C@@H](O)[C@@H](O[C@H]%14[C@H](O)[C@@H](O)[C@@H](O[C@H]%15[C@H](O)[C@@H](O)[C@@H](O[C@H]%16[C@H](O)[C@@H](O)[C@@H](O[C@H]%17[C@H](O)[C@@H](O)C(O)O[C@@H]%17CO)O[C@@H]%16CO[C@H]%16O[C@H](CO)[C@@H](O[C@H]%17O[C@H](CO)[C@@H](O[C@H]%18O[C@H](CO)[C@@H](O[C@H]%19O[C@H](CO)[C@@H](O)[C@H](O)[C@H]%19O)[C@H](O)[C@H]%18O)[C@H](O)[C@H]%17O)[C@H](O)[C@H]%16O)O[C@@H]%15CO)O[C@@H]%14CO)O[C@@H]%13CO)O[C@@H]%12CO)O[C@@H]%11CO)O[C@@H]%10CO)[C@H](O)[C@@H](O)[C@@H]9O[C@H]9O[C@H](CO)[C@@H](O)[C@H](O)[C@H]9O)O[C@@H]8CO)O[C@@H]7CO)O[C@@H]6CO)[C@H](O)[C@@H](O)[C@@H]5O[C@H]5O[C@H](CO)[C@@H](O[C@H]6O[C@H](CO)[C@@H](O[C@H]7O[C@H](CO)[C@@H](O[C@H]8O[C@H](CO)[C@@H](O)[C@H](O)[C@H]8O)[C@H](O)[C@H]7O)[C@H](O)[C@H]6O)[C@H](O)[C@H]5O)O[C@@H]4CO)O[C@@H]3CO)O[C@@H]2CO)[C@H](O)[C@@H](O)[C@@H]1O

The same reaction in each source database:
- MetaCyc: an alpha-limit dextrin => a debranched alpha-limit dextrin

Names: amylo-alpha-1,6-glucosidase
EC numbers: 3.2.1.33 (amylo-alpha-1,6-glucosidase)
Source identifiers: MetaCyc RXN-19947
MetaNetX MNXR164509
